esa (ZFIN:ZDB-GENE-070117-2044)
GO-CAM causal activity model. Organism: Danio rerio.

Annotated activities:
- ZDB-GENE-070117-2044 acts causally upstream of or within ventricular system development [mutant phenotype: PMID 9007238]